A lipid-related gene of Mus musculus (LIPID MAPS Proteome Database).

Function: Receptor for lysophosphatidic acid (LPA), a mediator of diverse cellular activities. Transduces a signal by increasing the intracellular calcium ions and by stimulating adenylyl cyclase activity. The rank order of potency for agonists of this receptor is 1-oleoyl- > 1-stearoyl- > 1-palmitoyl- > 1-myristoyl- > 1- alkyl- > 1-alkenyl-LPA (By similarity). {ECO:0000250}.
Similarity: Belongs to the G-protein coupled receptor 1 family. {ECO:0000255 PROSITE-ProRule:PRU00521}.
Subcellular Location: Cell membrane; Multi-pass membrane protein.
KEGG pathways: PI3K-Akt signaling pathway; Rap1 signaling pathway
Reactome pathways: P2Y receptors
GO function: G-protein coupled receptor activity (IEA); lipid binding (IEA)
GO component: integral component of membrane (IEA); plasma membrane (IEA)
Domains: G protein-coupled receptor, rhodopsin-like; GPCR, rhodopsin-like, 7TM

The entry described above is Lpar4, lysophosphatidic acid receptor 4 (Mus musculus).